TOB2 (Homo sapiens): relations recorded in PhosphoSitePlus

TOB2 has its phosphorylation controlled by CDK1 [PMID 19690332, 22496350, 23749302, 27251275, 32404348]; CDK2 [PMID 19690332, 22496350, 23749302, 27251275, 32404348]; CDK4 [PMID 19690332, 22496350, 23749302, 27251275, 32404348].